Organism: Homo sapiens

Regulation collected from pathway and interaction resources:
Binding partners, no direction known: SPCS2 [HPRD, SPIKE; PMID 16169070, 17145710]

Intercellular roles and location: intracellular, transmembrane

Target: TEFM
Identifier: Q96QE5
Protein name: Transcription elongation factor, mitochondrial